Pathway figure: KSR1 in Hippo signaling
Paper: KSR1 is a scaffold for the Hippo signaling pathway. Samar Sayedyahossein, et al. Commun Biol. 2025;8(NA). PMC12669712, F9
Text mining of the figure suggests these Homo sapiens genes: KSR1, MST1, LATS1, EGFR, RHOA, EGF, TF

Caption: A KSR1 constitutively binds MST1, YAP and LATS1, components of the Hippo pathway. (i) KSR1 binds directly to YAP, potentially protecting YAP from phosphorylation by kinases of the Hippo cascade, thereby enabling YAP to translocate to the nucleus. (ii) KSR1 binds directly to MST1 and interferes with MST1 dimerization and consequent autophosphorylation/activation. (iii) KSR1 enhances YAP mRNA expression. (iv) KSR1 enhances activation of RhoA and RhoA/Rho-associated protein kinase (ROCK). This modulates actin organization, suppresses LATS1 activation and promotes YAP nuclear localization. (v) Depletion of KSR1 increases the amounts of phosphorylated (active) MST1 and LATS1, which increases YAP phosphorylation and reduces YAP function by blocking its translocation to the nucleus. B In response to EGF, KSR1 scaffolds the MAPK pathway by assembling a functional complex of Raf, MEK and ERK. EGF attenuates the association of KSR1 with MST1, LATS1 and YAP, thus releasing the inhibitory impact of KSR1 on Hippo signaling. The KSR1 is then free to scaffold components of the MAPK cascade. Green arrows and red lines represent activation and inhibition, respectively. EGF epidermal growth factor, EGFR epidermal growth factor receptor, ROCK Rho-associated protein kinase, PM plasma membrane, TF transcription factor. The figure was generated in BioRender
